Reaction: Riboflavin-5-phosphate + Indoleglycolate <-> Reduced FMN + Indoleglyoxylate (SABIO-RK)

Pseudomonas putida: (S)-mandelate dehydrogenase (EC 1.1.99.31), mdlB (P20932). Source: Role of glycine 81 in (S)-mandelate dehydrogenase from Pseudomonas putida in substrate specificity and oxidase activity (PMID 15311930).
  - Indoleglycolate + Riboflavin-5-phosphate => Indoleglyoxylate + Reduced FMN; recombinant; pH 7.5, 20 °C; kcat 122 ± 14 s^-1, Km(Indoleglycolate) 0.0004 ± 3e-05 M
  - Indoleglycolate + Riboflavin-5-phosphate => Indoleglyoxylate + Reduced FMN